NAD(+) biosynthesis in Pseudomonas putida (strain W619)

Class: Cofactor biosynthesis

Sub-pathway: deamido-NAD(+) from nicotinate D-ribonucleotide
Step 1 of 1: Probable nicotinate-nucleotide adenylyltransferase, gene nadD (PputW619_0611), UniProt B1J134, EC 2.7.7.18
  nicotinate beta-D-ribonucleotide + ATP + H(+) = deamido-NAD(+) + diphosphate [RHEA:22860]
  Function: Catalyzes the reversible adenylation of nicotinate mononucleotide (NaMN) to nicotinic acid adenine dinucleotide (NaAD).
  Evidence for the pathway: by sequence model

Sub-pathway: NAD(+) from deamido-NAD(+) (ammonia route)
Step 1 of 1: NH(3)-dependent NAD(+) synthetase, gene nadE (PputW619_4661), UniProt B1J649, EC 6.3.1.5
  deamido-NAD(+) + NH4(+) + ATP = AMP + diphosphate + NAD(+) + H(+) [RHEA:21188]
  Evidence for the pathway: by sequence model
